MNXR95693: Alanine racemase

Reaction: D-alanine (MNXM1105731) = L-alanine (MNXM1105732)
Mass and charge balanced.
Compounds:
- D-alanine (MNXM1105731; chebi:57416), C3H7NO2, charge 0, SMILES C[C@@H]([NH3+])C(=O)[O-]
- L-alanine (MNXM1105732; chebi:57972), C3H7NO2, charge 0, SMILES C[C@H]([NH3+])C(=O)[O-]
EC numbers: 2.6.1.21 (D-amino-acid transaminase); 5.1.1.1 (alanine racemase); 5.1.1.10 (amino-acid racemase)

The same reaction in each source database:
- BiGG ALAR (Alanine racemase): D-Alanine = L-Alanine
- KEGG R00401 (alanine racemase): L-Alanine <=> D-Alanine
- MetaCyc ALARACECAT-RXN: L-alanine <=> D-alanine
- Rhea 20249: L-alanine = D-alanine
- SABIO-RK 862: L-Alanine = D-Alanine
- ModelSEED rxn00283 (alanine racemase; L-Alanine racemase; L-alanine racemase; R00401; alanine racemase (irreversible); alanineracemase): L-Alanine = D-Alanine
- ModelSEED rxn19085 (L-alanine racemase; ALARACECAT-RXN.p; L-Alanine racemase; alanine racemase; alanine racemase (irreversible); alanineracemase): L-Alanine = D-Alanine
- ModelSEED rxn38030 (ALARACECAT-RXN.e; L-Alanine racemase; L-alanine racemase; alanine racemase; alanine racemase (irreversible); alanineracemase): L-Alanine = D-Alanine
- VMH ALAR: L-alanine => D-alanine
